An enzyme

[Reaction]
  all-trans-13,14-dihydroretinol + acceptor = all-trans-retinol + reduced acceptor

[Reactions in KEGG]
  all-trans-13,14-Dihydroretinol + Acceptor <=> Retinol + Reduced acceptor (R07163)

[Substrates]
  all-trans-13,14-dihydroretinol; acceptor

[Products]
  all-trans-retinol; reduced acceptor

[Pathways]
  Retinol metabolism (map00830)

This enzyme is all-trans-retinol 13,14-reductase.
EC 1.3.99.23
Class: Oxidoreductases > Acting on the CH-CH group of donors > With unknown physiological acceptors
Systematic name: all-trans-13,14-dihydroretinol:acceptor 13,14-oxidoreductase
Also called: retinol saturase; RetSat; (13,14)-all-trans-retinol saturase; all-trans-retinol:all-trans-13,14-dihydroretinol saturase

[Comment]
  The reaction is only known to occur in the opposite direction to that given above, with the enzyme being specific for all-trans-retinol as substrate. Neither all-trans-retinoic acid nor 9-cis, 11-cis or 13-cis-retinol isomers are substrates. May play a role in the metabolism of vitamin A.

[Orthologs]
  all-trans-retinol 13,14-reductase (RETSAT, K09516): human RETSAT

[History]
  EC 1.3.99.23 created 2005

[References]
  Moise AR et al. Identification of all-trans-retinol:all-trans-13,14-dihydroretinol saturase. J Biol Chem 279:50230-42 (2004) PMID:15358783
